Target: IGLV2-14
Organism: Homo sapiens
Identifier: P01704
Protein name: Immunoglobulin lambda variable 2-14

Regulation collected from pathway and interaction resources:
- FOXP3 (Forkhead box protein P3) regulates transcription of IGLV2-14 [HTRIdb; PMID 20554955]

Intercellular roles and location: cell surface, ecm, extracellular, plasma membrane, secreted